CBSS-269801.1.peg.1725 (SEED subsystem)

Functional roles, each with the reactions it catalyses.

5-nucleotidase SurE (EC 3.1.3.5)
  rxn01521: H2O + dUMP => Phosphate + Deoxyuridine
2-dehydropantoate 2-reductase (EC 1.1.1.169)
  rxn01790: NADP + Pantoate <=> NADPH + H+ + 2-Dehydropantoate

Class: Clustering-based subsystems